Reaction: Aquayamycin + dTDP-beta-L-rhodinose <-> dTDP + 100-2 (SABIO-RK)
Pathways: Biosynthesis of secondary metabolites; Biosynthesis of type II polyketide products
KEGG Reaction: R06666